Hierarchy: ICD-11 International Classification of Diseases (part 10 of 21)
KEGG BRITE hierarchy br08411

14 Diseases of the skin:
      EH10 Neonatal viral infections involving the skin
      EH11 Neonatal pyogenic skin infections
      EH12 Neonatal fungal infections involving the skin
      EH1Z Neonatal skin infection, unspecified
    EH3Y Other specified skin disorders specific to the perinatal or neonatal period
  EH40 Dermatoses of infancy
    EH40.0 Infantile seborrhoeic dermatitis
      EH40.00 Cradle cap
      EH40.01 Disseminated infantile seborrhoeic dermatitis
      EH40.02 Psoriasiform napkin dermatitis
      EH40.0Z Infantile seborrhoeic dermatitis, unspecified
    EH40.1 Infantile napkin dermatoses
      EH40.10 Primary irritant napkin dermatitis
      EH40.1Y Other specified infantile napkin dermatoses
      EH40.1Z Infantile napkin dermatoses, unspecified
    EH40.2 Erythrodermas of infancy
    EH40.3 Acute haemorrhagic oedema of infancy
    EH40.Y Other specified dermatoses of infancy
    EH40.Z Dermatoses of infancy, unspecified
Adverse cutaneous reactions to medication
  Drug eruptions
    EH60 Exanthematic drug eruption
    EH61 Drug-induced urticaria, angioedema or anaphylaxis
      EH61.0 Drug-induced urticaria
      EH61.1 Drug-induced angioedema
    EH62 Lichenoid drug eruption
    EH63 Stevens-Johnson syndrome or toxic epidermal necrolysis due to drug
      EH63.0 Drug-induced Stevens-Johnson syndrome
      EH63.1 Drug-induced toxic epidermal necrolysis
      EH63.2 Drug-induced Stevens-Johnson and toxic epidermal necrolysis overlap syndrome
    EH64 Drug-induced erythroderma
    EH65 DRESS syndrome
    EH66 Fixed drug eruption
    EH67 Acne or acneiform reactions attributable to drugs
      EH67.0 Drug-induced acute generalised exanthematous pustulosis
      EH67.Y Other specified acne or acneiform reactions attributable to drugs
      EH67.Z Acne or acneiform reactions attributable to drugs, unspecified
    EH6Y Drug eruption of other specified type
    EH6Z Drug eruption of unspecified type
  EH70 Pigmentary abnormalities of skin due to drug
  EH71 Dermatoses precipitated by drug therapy
  EH72 Drug-induced hair abnormalities
    EH72.0 Drug-induced alopecia
      EH72.00 Drug-induced telogen hair loss
      EH72.01 Drug-induced anagen effluvium
      EH72.0Z Drug-induced alopecia, unspecified
    EH72.Y Other specified drug-induced hair abnormalities
    EH72.Z Drug-induced hair abnormalities, unspecified
  EH73 Drug-induced nail abnormalities
  EH74 Drug-induced oral conditions
  EH75 Photosensitivity due to drug
  EH76 Dermatoses associated with specific classes of medication
    EH76.0 Dermatoses resulting from cytotoxic or cancer chemotherapy
    EH76.1 Dermatoses resulting from immunosuppressive therapy
    EH76.2 Dermatoses attributable to corticosteroid therapy
    EH76.3 Dermatoses resulting from anticoagulant therapy
    EH76.Y Dermatosis associated with other specific classes of medication
  EH77 Localised adverse cutaneous reactions to administration of drug
  EH78 Adverse cutaneous reactions to herbal, homoeopathic or other alternative therapies
  EH7Y Other specified adverse cutaneous reactions to medication
  EH7Z Unspecified adverse cutaneous reactions to medication
Skin disorders provoked by external factors
  EH90 Pressure ulceration
    EH90.0 Pressure ulceration grade 1
    EH90.1 Pressure ulceration grade 2
    EH90.2 Pressure ulceration grade 3
    EH90.3 Pressure ulceration grade 4
    EH90.4 Suspected deep pressure-induced tissue damage, depth unknown
    EH90.5 Pressure ulceration, ungradable
    EH90.Z Pressure ulcer of unspecified grade
  EH92 Dermatoses provoked by friction or mechanical stress
    EH92.0 Corns or callosities
      EH92.00 Hard corn
      EH92.01 Soft corn
      EH92.0Z Corn or callosity, unspecified
    EH92.1 Friction blister
    EH92.Y Other specified dermatoses provoked by friction or mechanical stress
    EH92.Z Dermatoses provoked by friction or mechanical stress, unspecified
  EH93 Dermatoses due to foreign bodies in the skin
    EH93.0 Tattoos or tattoo reactions of skin
    EH93.1 Foreign body reaction to inorganic matter in the skin
    EH93.2 Foreign body reaction to organic matter in the skin
    EH93.3 Foreign body granuloma of skin
    EH93.Y Other specified dermatoses due to foreign bodies in the skin
    EH93.Z Dermatoses due to foreign bodies in the skin, unspecified
  EH94 Scar of skin, not elsewhere classified
  Dermatoses provoked or exacerbated by exposure to cold
    EJ0Y Other specified dermatoses provoked or exacerbated by exposure to cold
  Dermatoses provoked by heat or electricity
    EJ10 Erythema ab igne
    EJ1Y Other specified dermatoses provoked by heat or electricity
  Dermatoses provoked by light or UV radiation
    Chronic effects of ultraviolet radiation on the skin
      EJ20 Photoaging of the skin
        EJ20.0 Actinic elastosis
        EJ20.1 Actinic lentigo
        EJ20.2 Actinic lentiginosis
        EJ20.3 Actinic telangiectasia
        EJ20.Z Photoaging of the skin, unspecified
      EJ2Y Other specified chronic effects of ultraviolet radiation on the skin
    EJ30 Autoimmune or other photodermatoses
      EJ30.0 Polymorphic light eruption
      EJ30.1 Chronic actinic dermatitis
      EJ30.Y Other specified photodermatoses
      EJ30.Z Photodermatoses, unspecified
    Acute effects of ultraviolet radiation on normal skin
      EJ40 Sunburn
        EJ40.0 Sunburn erythema
        EJ40.1 Sunburn with blisters or exudation
        EJ40.Z Sunburn, unspecified
      EJ41 Burn from exposure to artificial source of ultraviolet radiation
        EJ41.0 Burn from exposure to therapeutic ultraviolet radiation
        EJ41.Y Other specified burn from exposure to artificial source of ultraviolet radiation
        EJ41.Z Burn from exposure to artificial source of ultraviolet radiation, unspecified
      EJ4Z Acute effects of ultraviolet radiation on normal skin, unspecified
    EJ6Y Other specified dermatoses provoked by light or UV radiation
  Dermatoses due to ionizing radiation
    EJ71 Chronic effects of ionizing radiation on the skin
    EJ7Z Dermatoses due to ionizing radiation, unspecified
  EK00 Allergic contact dermatitis
    EK00.0 Allergic contact dermatitis due to clothing or footwear
    EK00.1 Allergic contact dermatitis due to cosmetics or fragrances
    EK00.2 Allergic contact dermatitis due to dental materials
    EK00.3 Allergic contact dermatitis due to food flavours or additives
    EK00.4 Allergic contact dermatitis due to hairdressing products
    EK00.5 Allergic contact dermatitis due to industrial biocides, cutting oils or disinfectants
    EK00.6 Allergic contact dermatitis due to metals or metal salts
    EK00.7 Allergic contact dermatitis due to allergenic haptens derived from plants or organic matter
    EK00.8 Allergic contact dermatitis due to plastics, glues or resin systems
    EK00.9 Allergic contact dermatitis due to preservatives or biocides
    EK00.A Allergic contact dermatitis due to rubber chemicals
    EK00.B Allergic contact dermatitis due to systemic medicaments
    EK00.C Allergic contact dermatitis due to topical medicaments
    EK00.Y Other specified allergic contact dermatitis
    EK00.Z Allergic contact dermatitis, unspecified
  EK01 Photo-allergic contact dermatitis
  EK02 Irritant contact dermatitis
    EK02.0 Irritant contact dermatitis from specified external agents
      EK02.00 Irritant contact dermatitis due to wet work
      EK02.01 Irritant contact dermatitis due to solvents
      EK02.02 Irritant contact dermatitis due to exposure to acids, alkalis or other specified chemical irritants
      EK02.03 Irritant contact dermatitis due to cosmetics or emollients
      EK02.04 Irritant contact dermatitis due to topical medicaments or antimicrobials
      EK02.05 Irritant contact dermatitis due to plants or other vegetable matter
      EK02.06 Irritant contact dermatitis due to foods
    EK02.2 Irritant contact dermatitis due to friction, sweating or contact with body fluids
      EK02.20 Intertriginous dermatitis due to friction, sweating or contact with body fluids
      EK02.21 Irritant contact dermatitis due to saliva
      EK02.22 Irritant contact dermatitis due to incontinence
      EK02.23 Irritant contact dermatitis related to stoma or fistula
      EK02.24 Irritant contact dermatitis related to skin contact with prostheses or surgical appliances
    EK02.Y Irritant contact dermatitis due to other specified cause
    EK02.Z Irritant contact dermatitis, unspecified
  EK10 Allergic contact urticaria
    EK10.0 Oral allergy syndrome
    EK10.1 Contact urticaria due to food allergen
    EK10.Y Other specified allergic contact urticaria
    EK10.Z Allergic contact urticaria, unspecified
  EK11 Protein contact dermatitis
  EK12 Allergic contact sensitisation
  Phototoxic reactions to skin contact with photoactive agents
    EK20 Phototoxic reaction to fragrance or cosmetics
    EK2Y Phototoxic reaction to skin contact with other specified photoactive agent
    EK2Z Phototoxic dermatitis, unspecified
  EK50 Cutaneous reactions to venomous or noxious animals
    EK50.0 Cutaneous insect bite reactions
      EK50.00 Papular urticaria
      EK50.01 Bullous insect bite reaction
      EK50.02 Persistent insect bite reaction
      EK50.0Y Other specified cutaneous insect bite reactions
      EK50.0Z Cutaneous insect bite reactions, unspecified
  EK5Y Other specified skin disorders provoked by external factors
Benign proliferations, neoplasms and cysts of the skin
  EK70 Cutaneous cysts
    EK70.0 Epidermoid cyst
      EK70.00 Infected epidermoid cyst
      EK70.0Z Epidermoid cyst, unspecified
    EK70.1 Trichilemmal cyst
    EK70.2 Digital myxoid pseudocyst
    EK70.3 Hidrocystoma
    EK70.Y Other specified cutaneous cysts
    EK70.Z Cutaneous cysts, unspecified
  EK71 Skin tags or polyps
    EK71.0 Fibroepithelial polyp of skin
    EK71.1 Multiple skin tags
    EK71.Z Polyp of skin not elsewhere classified
Disorders of the skin of uncertain or unpredictable malignant potential
  EK90 Actinic keratosis and other discrete epidermal dysplasias
    EK90.0 Actinic keratosis
    EK90.1 Diffuse actinic keratinocyte dysplasia
    EK90.Y Other discrete epidermal dysplasias
  EK91 Dermatoses which may presage cutaneous lymphoma
    EK91.0 Large plaque parapsoriasis
    EK91.1 Poikiloderma vasculare atrophicans
    EK91.2 Primary cutaneous plasmacytosis
  EK92 Histiocytoses of uncertain malignant potential
Cutaneous markers of internal disorders
  Cutaneous markers of internal malignancy
    EL10 Paraneoplastic syndromes involving skin
    EL1Y Other specified cutaneous markers of internal malignancy
  EL3Y Other specified cutaneous markers of internal disorders
Postprocedural disorders of the skin
  EL50 Unsatisfactory surgical scar of skin
    EL50.0 Keloidal surgical scar
    EL50.1 Hypertrophic surgical scar
    EL50.2 Atrophic surgical scar
    EL50.3 Expanded surgical scar
    EL50.Z Unsatisfactory surgical scar of skin, unspecified
  EL51 Cutaneous flap necrosis
  EL52 Myocutaneous flap necrosis
  EL53 Skin graft failure
  EL54 Composite graft failure
  Adverse cutaneous effects of therapeutic ionizing irradiation
    EL60 Acute radiodermatitis following radiotherapy
    EL61 Chronic radiodermatitis following radiotherapy
    EL63 Radionecrosis of skin due to therapeutic ionizing irradiation
  Complications of cutaneous cosmetic procedures
    EL73 Unsatisfactory outcome from cutaneous cosmetic surgical procedure
      EL73.0 Adverse reaction to dermal or deep fillers
      EL73.1 Adverse reaction to chemical peel
      EL73.2 Adverse reaction to injection of neurotoxin
      EL73.3 Unsatisfactory outcome from cosmetic laser surgery
      EL73.4 Hypomelanosis resulting from cosmetic procedure
      EL73.5 Dyspigmentation resulting from cosmetic procedure
      EL73.6 Fibrosis or scarring following cosmetic procedure
  EL80 Adverse cutaneous effects of diagnostic procedures
EM0Y Other specified diseases of the skin
EM0Z Skin disease of unspecified nature

15 Diseases of the musculoskeletal system or connective tissue:
Arthropathies
  Osteoarthritis
    FA00 Osteoarthritis of hip
      FA00.0 Primary osteoarthritis of hip
      FA00.1 Post traumatic osteoarthritis of hip
      FA00.2 Other secondary osteoarthritis of hip
      FA00.Z Osteoarthritis of hip, unspecified
    FA01 Osteoarthritis of knee
      FA01.0 Primary osteoarthritis of knee
      FA01.1 Post traumatic osteoarthritis of knee
      FA01.2 Other secondary osteoarthritis of knee
      FA01.Z Osteoarthritis of knee, unspecified
    FA02 Osteoarthritis of wrist or hand
      FA02.0 Primary osteoarthritis of wrist or hand
      FA02.1 Post traumatic osteoarthritis of wrist or hand
      FA02.2 Other secondary osteoarthritis of wrist or hand
      FA02.Z Osteoarthritis of wrist or hand, unspecified
    FA03 Osteoarthritis of other specified joint
      FA03.0 Primary osteoarthritis of other specified joint
      FA03.1 Post traumatic osteoarthritis of other specified joint
      FA03.2 Other secondary osteoarthritis of other specified joint
      FA03.Z Osteoarthritis of other specified joint, unspecified
    FA04 Oligoosteoarthritis
    FA05 Polyosteoarthritis
    FA0Z Osteoarthritis, unspecified
  Infection related arthropathies
    FA10 Direct infections of joint
      FA10.0 Bacterial infection of joint
      FA10.1 Viral infection of joint
      FA10.2 Fungal infection of joint
      FA10.Z Direct infections of joint, unspecified
    FA11 Reactive arthropathies
      FA11.0 Arthropathy following intestinal bypass
      FA11.1 Arthropathy following vaccination
      FA11.2 Arthropathy following genitourinary infection
      FA11.Y Other specified reactive arthropathies
      FA11.Z Reactive arthropathies, unspecified
    FA12 Postinfectious arthropathies
      FA12.0 Bacterial postinfectious arthropathy
      FA12.1 Viral postinfectious arthropathies
      FA12.2 Fungal postinfectious arthropathies
      FA12.3 Parasitic postinfectious arthropathies
      FA12.Y Other specified postinfectious arthropathies
      FA12.Z Postinfectious arthropathies, unspecified
    FA13 Infectious spondyloarthritis
    FA1Y Other specified infection related arthropathies
    FA1Z Infection related arthropathies, unspecified
  Inflammatory arthropathies
    FA20 Rheumatoid arthritis
      FA20.0 Seropositive rheumatoid arthritis
      FA20.1 Seronegative rheumatoid arthritis
      FA20.Z Rheumatoid arthritis, serology unspecified
    FA21 Psoriatic arthritis
      FA21.0 Psoriatic spondyloarthritis
      FA21.Y Other specified psoriatic arthritis
      FA21.Z Psoriatic arthritis, unspecified
    FA22 Polymyalgia rheumatica
    FA23 Adult-onset Still disease
    FA24 Juvenile idiopathic arthritis
      FA24.0 Juvenile idiopathic oligoarthritis
        FA24.00 Juvenile idiopathic oligoarthritis, onset persistent
        FA24.01 Juvenile idiopathic oligoarthritis, onset extended
        FA24.0Z Juvenile idiopathic oligoarthritis, onset unspecified
      FA24.1 Juvenile idiopathic polyarthritis
      FA24.2 Juvenile psoriatic arthritis
      FA24.3 Juvenile enthesitis related arthritis
      FA24.4 Juvenile systemic arthritis
      FA24.Y Other specified juvenile idiopathic arthritis
      FA24.Z Juvenile idiopathic arthritis, unspecified
    FA25 Gout
      FA25.0 Primary gout
      FA25.1 Secondary gout
        FA25.10 Lead-induced gout
        FA25.11 Drug-induced gout
        FA25.12 Gouty arthropathy due to enzyme defects or other inherited disorders
        FA25.1Y Other specified secondary gout
        FA25.1Z Secondary gout, unspecified
      FA25.2 Gout without specification whether primary or secondary
        FA25.20 Tophaceous gout
        FA25.2Y Other specified gout without specification whether primary or secondary
        FA25.2Z Gout, unspecified
    FA26 Certain specified crystal arthropathies
      FA26.0 Calcium pyrophosphate dehydrate deposition disease
      FA26.1 Hydroxyapatite deposition disease
      FA26.2 Chondrocalcinosis
      FA26.Y Other specified crystal arthropathies
      FA26.Z Crystal arthropathies, unspecified
    FA27 Certain specified inflammatory arthropathies
      FA27.0 Kashin-Beck disease
      FA27.1 Pigmented villonodular synovitis
      FA27.2 Palindromic rheumatism
      FA27.3 Transient synovitis
      FA27.4 Intermittent hydrarthrosis
      FA27.Y Other specified inflammatory arthropathies
    FA2Z Inflammatory arthropathies, unspecified
  Certain specified joint disorders or deformities of limbs
    FA30 Acquired deformities of fingers or toes
      FA30.0 Acquired hallux valgus
      FA30.1 Hallux rigidus
      FA30.2 Acquired hammer toe
      FA30.Y Other specified acquired deformities of fingers or toes
      FA30.Z Acquired deformities of fingers or toes, unspecified
    FA31 Other acquired deformities of limbs
      FA31.0 Valgus deformity, not elsewhere classified
      FA31.1 Varus deformity, not elsewhere classified
      FA31.2 Flexion deformity
      FA31.3 Acquired wrist drop
      FA31.4 Acquired foot drop
      FA31.5 Acquired pes planus
      FA31.6 Acquired clawhand or clubhand
      FA31.7 Acquired clawfoot or clubfoot
      FA31.8 Acquired unequal limb length
      FA31.Y Other specified acquired deformities of limbs
      FA31.Z Acquired deformities of limbs, unspecified
    FA32 Disorders of patella
      FA32.0 Recurrent instability of patella
      FA32.1 Patellofemoral disorders
      FA32.Y Other specified disorders of patella
      FA32.Z Disorders of patella, unspecified
    FA33 Internal derangement of knee
      FA33.0 Cystic meniscus
      FA33.1 Discoid meniscus
      FA33.2 Derangement of meniscus due to old tear or injury
      FA33.3 Loose body in knee
      FA33.4 Chronic instability of knee
        FA33.40 Chronic instability of knee, medial collateral ligament or other or unspecified part of medial meniscus
        FA33.4Y Other specified chronic instability of knee
        FA33.4Z Chronic instability of knee, unspecified
      FA33.Y Other specified internal derangement of knee
      FA33.Z Internal derangement of knee, unspecified
    FA34 Certain specified joint derangements
      FA34.0 Loose body in joint
      FA34.1 Disorder of ligament
      FA34.2 Recurrent instability of joint
      FA34.3 Contracture of joint
      FA34.4 Ankylosis of joint
      FA34.5 Impingement syndrome of hip
      FA34.Y Other joint derangements
    FA35 Wear of articular bearing surface of joint prosthesis
      FA35.0 Wear of articular bearing surface of joint prosthesis of hip
      FA35.1 Wear of articular bearing surface of joint prosthesis of knee
      FA35.2 Wear of articular bearing surface of joint prosthesis of other joint
      FA35.Z Wear of articular bearing surface of joint prosthesis of unspecified joint
    FA36 Effusion of joint
      FA36.0 Effusion of joint containing blood
      FA36.Y Other specified effusion of joint
      FA36.Z Effusion of joint, unspecified
    FA37 Certain joint disorders, not elsewhere classified
      FA37.0 Osteophyte
      FA37.Y Other specified certain joint disorders, not elsewhere classified
    FA38 Arthropathy in diseases classified elsewhere
      FA38.0 Diabetic arthropathy
      FA38.1 Neuropathic arthropathy
        FA38.10 Diabetic Charcot arthropathy
        FA38.1Y Other specified neuropathic arthropathy
        FA38.1Z Neuropathic arthropathy, unspecified
      FA38.2 Arthropathy in hypersensitivity reactions classified elsewhere
      FA38.3 Haemophilic arthropathy
      FA38.Y Arthropathy in other specified diseases classified elsewhere
  FA5Z Arthropathies, unspecified
Conditions associated with the spine
  Structural disorders of spine
    FA70 Spinal deformities
      FA70.0 Kyphosis
      FA70.1 Scoliosis
      FA70.2 Lordosis
      FA70.Z Spinal deformities, unspecified
    FA71 Torticollis
    FA72 Disorders of vertebra
      FA72.0 Ankylosing hyperostosis
      FA72.1 Kissing spine
      FA72.2 Traumatic spondylopathy
      FA72.3 Fatigue fracture of vertebra
      FA72.4 Collapsed vertebra, not elsewhere classified
      FA72.Y Other specified disorders of vertebra
      FA72.Z Disorders of vertebra, unspecified
    FA7Y Other specified structural disorders of spine
    FA7Z Structural disorders of spine, unspecified
  Degenerative condition of spine
    FA80 Intervertebral disc degeneration
      FA80.0 Intervertebral disc degeneration of cervical spine without prolapsed disc
      FA80.1 Intervertebral disc degeneration of cervical spine with prolapsed disc
      FA80.2 Intervertebral disc degeneration of cervical spine with bony spur at the vertebra
      FA80.3 Intervertebral disc degeneration of cervical spine with nervous system involvement
      FA80.4 Intervertebral disc degeneration of thoracic spine without prolapsed disc
      FA80.5 Intervertebral disc degeneration of thoracic spine with prolapsed disc
      FA80.6 Intervertebral disc degeneration of thoracic spine with bony spur at the vertebra
      FA80.7 Intervertebral disc degeneration of thoracic spine with nervous system involvement
      FA80.8 Intervertebral disc degeneration of lumbar spine without prolapsed disc
      FA80.9 Intervertebral disc degeneration of lumbar spine with prolapsed disc
      FA80.A Intervertebral disc degeneration of lumbar spine with bony spur at the vertebra
      FA80.B Intervertebral disc degeneration of lumbar spine with nervous system involvement
      FA80.Y Other specified intervertebral disc degeneration
      FA80.Z Intervertebral disc degeneration, unspecified
    FA81 Spondylolysis
      FA81.0 Spondylolysis with slippage
      FA81.1 Spondylolysis without slippage
      FA81.Z Spondylolysis, unspecified
    FA82 Spinal stenosis
    FA83 Ossification of spinal ligaments
    FA84 Spondylolisthesis
      FA84.0 Spondylolisthesis with pars defect
      FA84.1 Spondylolisthesis without pars defect
      FA84.Z Spondylolisthesis, unspecified
    FA85 Spinal endplate defects
      FA85.0 Spinal epiphysiopathy with no determinant
      FA85.1 Spinal epiphysiopathy with determinants
        FA85.10 Localised central endplate defect
        FA85.11 Multiple anterior endplate defect
        FA85.12 Separation of ring apophysis
        FA85.1Y Other specified spinal epiphysiopathy with determinants
        FA85.1Z Spinal epiphysiopathy with determinants, unspecified
      FA85.Y Other specified spinal endplate defects
      FA85.Z Spinal endplate defects, unspecified
    FA8Y Other specified degenerative condition of spine
    FA8Z Degenerative condition of spine, unspecified
  Inflammation of spine
    FA90 Infection of vertebra
      FA90.0 Infection of vertebra with no determinant
      FA90.1 Infection of vertebra with determinants
      FA90.Y Other specified infection of vertebra
      FA90.Z Infection of vertebra, unspecified
    FA91 Infection of intervertebral disc
    FA92 Inflammatory spondyloarthritis
      FA92.0 Axial spondyloarthritis
        FA92.00 Spinal enthesitis
        FA92.01 Sacroiliitis, not elsewhere classified
        FA92.0Y Other specified axial spondyloarthritis
        FA92.0Z Axial spondyloarthritis, unspecified
      FA92.1 Peripheral spondyloarthritis
      FA92.Y Other specified inflammatory spondyloarthritis
      FA92.Z Inflammatory spondyloarthritis, unspecified
    FA9Y Other specified inflammation of spine
    FA9Z Inflammation of spine, unspecified
  Spondylopathies
    FB00 Ankylosis of spinal joint
    FB0Y Other specified spondylopathies
    FB0Z Spondylopathies, unspecified
  FB10 Spinal instabilities
  FB1Y Other specified conditions associated with the spine
  FB1Z Conditions associated with the spine, unspecified
Soft tissue disorders
  Disorders of muscles
    FB30 Infectious myositis
    FB31 Calcification or ossification of muscle
      FB31.0 Progressive osseous heteroplasia
      FB31.1 Fibrodysplasia ossificans progressiva
      FB31.Y Other specified calcification or ossification of muscle
      FB31.Z Calcification or ossification of muscle, unspecified
    FB32 Certain specified disorders of muscle
      FB32.0 Diastasis of muscle
      FB32.1 Spontaneous rupture of muscle
      FB32.2 Ischaemic infarction of muscle
        FB32.20 Idiopathic rhabdomyolysis
        FB32.2Y Other specified ischaemic infarction of muscle
        FB32.2Z Ischaemic infarction of muscle, unspecified
      FB32.3 Immobility syndrome
      FB32.4 Contracture of muscle
      FB32.5 Muscle strain or sprain
      FB32.Y Other specified disorders of muscles
    FB33 Secondary disorders of muscle
    FB3Z Disorders of muscles, unspecified
  Disorders of synovium or tendon
    FB40 Tenosynovitis
      FB40.0 Infectious tenosynovitis
      FB40.1 Plantar fasciitis
      FB40.2 Posterior tibial tendonitis
      FB40.3 Calcific tendinitis
      FB40.4 Trigger finger
      FB40.5 Radial styloid tenosynovitis
      FB40.Y Other specified tenosynovitis
      FB40.Z Tenosynovitis, unspecified
    FB41 Spontaneous rupture of synovium or tendon
      FB41.0 Spontaneous rupture of popliteal cyst
      FB41.1 Spontaneous rupture of synovium
      FB41.2 Spontaneous rupture of tendon
      FB41.Y Other specified spontaneous rupture of synovium or tendon
      FB41.Z Spontaneous rupture of synovium or tendon, unspecified
    FB42 Certain specified disorders of synovium or tendon
      FB42.0 Acquired short Achilles tendon
      FB42.1 Contracture of tendon sheath
      FB42.2 Ganglion
      FB42.3 Synovial hypertrophy, not elsewhere classified
    FB43 Secondary disorders of synovium or tendon
    FB4Y Other specified disorders of synovium or tendon
    FB4Z Disorders of synovium or tendon, unspecified
  Miscellaneous specified soft tissue disorders
    FB50 Bursitis
      FB50.0 Infectious bursitis
      FB50.1 Bursitis related to use, overuse or pressure
      FB50.2 Synovial cyst of popliteal space
      FB50.3 Calcium deposit in bursa
      FB50.Y Other specified bursitis
      FB50.Z Bursitis, unspecified
    FB51 Fibroblastic disorders
      FB51.0 Palmar fascial fibromatosis
      FB51.1 Knuckle pads
      FB51.2 Fasciitis or fibromatosis
      FB51.3 Fibroblastic rheumatism
      FB51.4 Retroperitoneal fibrosis
        FB51.40 Primary retroperitoneal fibrosis
        FB51.4Y Other specified retroperitoneal fibrosis
        FB51.4Z Retroperitoneal fibrosis, unspecified
      FB51.Y Other specified fibroblastic disorders
      FB51.Z Fibroblastic disorders, unspecified
    FB52 Soft tissue disorders in diseases classified elsewhere
    FB53 Shoulder lesions
      FB53.0 Adhesive capsulitis of shoulder
      FB53.1 Rotator cuff syndrome
      FB53.2 Impingement syndrome of shoulder
      FB53.Y Other specified shoulder lesions
      FB53.Z Shoulder lesions, unspecified
    FB54 Enthesopathies of lower limb
      FB54.0 Iliac crest spur
      FB54.1 Iliotibial band syndrome
      FB54.2 Tibial collateral bursitis
      FB54.3 Calcaneal spur
      FB54.4 Metatarsalgia
      FB54.Y Other specified enthesopathies of lower limb
      FB54.Z Enthesopathies of lower limb, unspecified
    FB55 Certain specified enthesopathies
      FB55.0 Medial epicondylitis of elbow
      FB55.1 Lateral epicondylitis of elbow
      FB55.2 Periarthritis of wrist
      FB55.Z Enthesopathies, unspecified
    FB56 Specified soft tissue disorders, not elsewhere classified
      FB56.0 Foreign body granuloma of soft tissue, not elsewhere classified
      FB56.1 Residual foreign body in soft tissue
      FB56.2 Myalgia
      FB56.3 Hypertrophy of infrapatellar fat pad
      FB56.4 Pain in limb
      FB56.6 Other specified soft tissue disorders
  FB6Z Soft tissue disorders, unspecified
Osteopathies or chondropathies
  FB80 Certain specified disorders of bone density or structure
    FB80.0 Fibrous dysplasia of bone
    FB80.1 Skeletal fluorosis
    FB80.2 Osteitis condensans
    FB80.3 Hyperostosis of skull
    FB80.4 Osteosclerosis
    FB80.5 Solitary bone cyst
    FB80.6 Aneurysmal bone cyst
    FB80.7 Malunion of fracture
    FB80.8 Nonunion of fracture
    FB80.9 Delayed union of fracture
    FB80.A Stress fracture, not elsewhere classified
    FB80.B Pathological fracture
    FB80.Y Other specified disorders of bone density or structure
    FB80.Z Disorder of bone density or structure, unspecified
  FB81 Osteonecrosis
    FB81.0 Idiopathic aseptic osteonecrosis
    FB81.1 Osteonecrosis due to dialysis
    FB81.2 Drug-induced osteonecrosis
    FB81.3 Osteonecrosis due to trauma
    FB81.4 Osteonecrosis due to haemoglobinopathy
    FB81.5 Osteonecrosis due to ionizing radiation
    FB81.6 Alcohol induced osteonecrosis
    FB81.Y Other specified osteonecrosis
    FB81.Z Osteonecrosis, unspecified
  FB82 Chondropathies
    FB82.0 Chondromalacia
      FB82.00 Chondromalacia patellae
      FB82.0Y Other specified chondromalacia
      FB82.0Z Chondromalacia, unspecified
    FB82.1 Osteochondrosis or osteochondritis dissecans
    FB82.2 Slipped upper femoral epiphysis
    FB82.3 Relapsing polychondritis
    FB82.Y Other specified chondropathies
    FB82.Z Chondropathies, unspecified
  FB83 Low bone mass disorders
    FB83.0 Osteopenia
      FB83.00 Premenopausal idiopathic osteopenia
      FB83.01 Postmenopausal osteopenia
      FB83.02 Senile osteopenia
      FB83.03 Osteopenia of disuse
      FB83.04 Drug-induced osteopenia
      FB83.0Y Other specified osteopenia
      FB83.0Z Osteopenia, unspecified
    FB83.1 Osteoporosis
      FB83.10 Premenopausal idiopathic osteoporosis
      FB83.11 Postmenopausal osteoporosis
      FB83.12 Osteoporosis of disuse
      FB83.13 Drug-induced osteoporosis
      FB83.14 Osteoporosis due to malabsorption
      FB83.1Y Other specified osteoporosis
      FB83.1Z Osteoporosis, unspecified
    FB83.2 Adult osteomalacia
      FB83.20 Aluminium bone disease
      FB83.21 Adult osteomalacia due to malnutrition
      FB83.22 Drug-induced adult osteomalacia
      FB83.2Y Other specified adult osteomalacia
      FB83.2Z Adult osteomalacia, unspecified
  FB84 Osteomyelitis or osteitis
    FB84.0 Acute haematogenous osteomyelitis
    FB84.1 Other acute osteomyelitis
    FB84.2 Subacute osteomyelitis
    FB84.3 Chronic multifocal osteomyelitis
    FB84.4 Chronic osteomyelitis with draining sinus
    FB84.5 Other chronic haematogenous osteomyelitis
    FB84.Y Other specified osteomyelitis or osteitis
    FB84.Z Osteomyelitis or osteitis, unspecified
  FB85 Paget disease of bone
    FB85.0 Juvenile Paget disease
    FB85.1 Paget disease of bone in neoplastic disease
    FB85.Y Other specified Paget disease of bone
    FB85.Z Paget disease of bone, unspecified
  FB86 Disorders associated with bone growth
    FB86.0 Epiphyseal arrest
    FB86.1 Bone hyperplasias
      FB86.10 Hypertrophic osteoarthropathy
      FB86.11 Hypertrophy of bone
      FB86.1Y Other specified bone hyperplasias
      FB86.1Z Bone hyperplasias, unspecified
    FB86.2 Osteolysis
    FB86.Y Other specified disorders associated with bone growth
    FB86.Z Disorders associated with bone growth, unspecified
  FB8Y Other specified osteopathies or chondropathies
  FB8Z Osteopathies or chondropathies, unspecified
FC00 Certain specified acquired deformities of musculoskeletal system or connective tissue, not elsewhere classified
  FC00.0 Acquired deformity of nose
  FC00.1 Acquired deformity of neck
  FC00.2 Acquired deformity of chest or rib
  FC00.3 Acquired deformity of pelvis
  FC00.4 Acquired deformity of trunk
  FC00.Y Acquired deformities of musculoskeletal system and connective tissue, not classified elsewhere, other specified sites
FC01 Postprocedural disorders of the musculoskeletal system
  FC01.0 Pseudarthrosis after fusion or arthrodesis
  FC01.1 Postlaminectomy syndrome, not elsewhere classified
  FC01.2 Post radiation kyphosis
  FC01.3 Postlaminectomy kyphosis
  FC01.4 Postsurgical lordosis
  FC01.5 Post radiation scoliosis
  FC01.6 Fracture of bone following insertion of orthopaedic implant, joint prosthesis, or bone plate
  FC01.7 Nonunion after arthrodesis
    FC01.70 Nonunion after spinal arthrodesis
    FC01.7Y Nonunion after arthrodesis of other sites
  FC01.8 Postsurgical osteolysis
  FC01.9 Postoophorectomy osteoporosis
  FC01.A Postsurgical malabsorption osteoporosis
FC0Y Other specified diseases of the musculoskeletal system or connective tissue
FC0Z Diseases of the musculoskeletal system or connective tissue, unspecified

16 Diseases of the genitourinary system:
Diseases of the female genital system
  Inflammatory disorders of the female genital tract
    GA00 Vulvitis
      GA00.0 Acute vulvitis
      GA00.1 Subacute, chronic or recurrent vulvitis
      GA00.2 Abscess of vulva
      GA00.3 Genital ulcer of vulva
      GA00.4 Vulvovaginal ulceration or inflammation
        GA00.40 Vulvovaginal ulceration
        GA00.41 Vulvovaginal inflammation
      GA00.Z Vulvitis, unspecified
    GA01 Inflammatory disorders of the uterus, except cervix
      GA01.0 Acute inflammatory disease of uterus
        GA01.00 Acute endometritis
        GA01.01 Acute inflammatory disease of uterus with pyometra
        GA01.0Z Acute inflammatory disease of uterus, unspecified
      GA01.1 Chronic inflammatory disease of uterus
        GA01.10 Chronic endometritis
        GA01.11 Chronic inflammatory disease of uterus with pyometra
        GA01.1Z Chronic inflammatory disease of uterus, unspecified
      GA01.Y Other specified inflammatory disorders of the uterus, except cervix
      GA01.Z Inflammatory disorders of the uterus, except cervix, unspecified
    GA02 Vaginitis
      GA02.0 Acute vaginitis
      GA02.1 Inflammatory vaginitis
      GA02.2 Subacute or chronic vaginitis
      GA02.3 Genital ulcer disease of vagina
      GA02.Z Vaginitis, unspecified
    GA03 Diseases of Bartholin gland
      GA03.0 Abscess of Bartholin gland
      GA03.1 Cyst of Bartholin gland
      GA03.Y Other specified diseases of Bartholin gland
      GA03.Z Diseases of Bartholin gland, unspecified
    GA04 Cervicitis
    GA05 Female pelvic inflammatory diseases
      GA05.0 Acute female pelvic inflammatory disease
      GA05.1 Chronic pelvic inflammatory disease
      GA05.2 Female pelvic peritonitis
      GA05.3 Tuboovarian abscess
      GA05.Y Other specified female pelvic inflammatory diseases
      GA05.Z Female pelvic inflammatory diseases, unspecified
    GA06 Pelvic peritoneal adhesions of unknown or combined origin
    GA07 Salpingitis or oophoritis
      GA07.0 Acute salpingitis or oophoritis
      GA07.1 Chronic salpingitis or oophoritis
      GA07.Z Salpingitis or oophoritis, unspecified
    GA0Z Inflammatory disorders of the female genital tract, unspecified
  GA10 Endometriosis
    GA10.B Endometriosis of the reproductive system
      GA10.B0 Endometriosis of the uterosacral ligaments
      GA10.B1 Endometriosis of the pelvic side wall
      GA10.B2 Endometriosis of rectovaginal septum or vagina
      GA10.B3 Endometriosis of fallopian tube
      GA10.B4 Superficial ovarian endometriosis
      GA10.B5 Deep ovarian endometriosis
      GA10.BY Endometriosis of other sites of the reproductive system
      GA10.BZ Endometriosis of unspecified site of reproductive system
    GA10.C Endometriosis of the digestive system
      GA10.C0 Endometriosis of the gallbladder
      GA10.C1 Endometriosis of intestine
      GA10.C2 Endometriosis of pelvic peritoneum
      GA10.C3 Peritoneal pockets due to endometriosis
      GA10.CY Endometriosis of other sites within the digestive system
      GA10.CZ Endometriosis of unspecified site within the digestive system
    GA10.D Endometriosis of urinary system
      GA10.D0 Endometriosis of the bladder
      GA10.DY Endometriosis of other sites in the urinary system
      GA10.DZ Endometriosis of unspecified site in the urinary system
    GA10.E Endometriosis of the circulatory system
    GA10.F Endometriosis of the nervous system
    GA10.G Thoracic endometriosis
    GA10.H Endometriosis in cutaneous scar
    GA10.J Endometriosis-related adhesions
    GA10.Y Endometriosis of other specified sites
    GA10.Z Endometriosis of unspecified site
  GA11 Adenomyosis
  Noninflammatory disorders of female genital tract
    GA12 Female dyspareunia
    GA13 Acquired abnormalities of vulva or perineum
      GA13.0 Polyp of vulva
      GA13.1 Low grade squamous intraepithelial lesion of vulva
      GA13.2 Hypertrophy of vulva
      GA13.3 Vulvar cyst
      GA13.4 Labial agglutination
      GA13.5 Skene duct cyst
      GA13.6 Vulvar laceration
      GA13.7 Vulvar haematoma
      GA13.Y Other specified acquired abnormalities of vulva or perineum
      GA13.Z Acquired abnormalities of vulva or perineum, unspecified
    GA14 Acquired abnormalities of vagina
      GA14.0 Polyp of vagina
      GA14.1 Haematocolpos
      GA14.2 Vaginal foreign body
      GA14.3 Vaginal haematoma
      GA14.5 Leukoplakia of vagina
      GA14.6 Low grade squamous intraepithelial lesion of vagina
      GA14.Y Other specified acquired abnormalities of vagina
      GA14.Z Acquired abnormalities of vagina, unspecified
    GA15 Acquired abnormalities of cervix uteri
      GA15.0 Polyp of cervix uteri
      GA15.1 Erosion or ectropion of cervix uteri
      GA15.2 Nabothian cyst
      GA15.3 Old laceration of cervix uteri
      GA15.4 Stricture or stenosis of cervix uteri
      GA15.5 Hypertrophic elongation of cervix uteri
      GA15.6 Incompetence of cervix uteri
      GA15.7 Low grade squamous intraepithelial lesion of cervix uteri
      GA15.Y Other specified acquired abnormalities of cervix uteri
      GA15.Z Acquired abnormalities of cervix uteri, unspecified
    GA16 Acquired abnormalities of uterus, except cervix
      GA16.0 Endometrial glandular hyperplasia
      GA16.1 Malposition of uterus
      GA16.2 Intrauterine synechiae
      GA16.3 Haematometra
      GA16.Y Other specified acquired abnormalities of uterus, except cervix
      GA16.Z Acquired abnormalities of uterus, except cervix, unspecified
    GA17 Acquired abnormalities of fallopian tube
      GA17.0 Acquired parafimbrial cyst of the fallopian tube
      GA17.1 Fimbrial agglutination
      GA17.2 Hydrosalpinx
      GA17.3 Haematosalpinx
      GA17.4 Salpingitis isthmica nodosa
      GA17.Y Other specified acquired abnormalities of fallopian tube
      GA17.Z Acquired abnormalities of fallopian tube, unspecified
    GA18 Acquired abnormalities of ovary
      GA18.0 Follicular cyst of ovary
      GA18.1 Corpus luteum cyst
      GA18.2 Theca lutein cyst
      GA18.4 Para ovarian cyst
      GA18.5 Torsion of ovary, ovarian pedicle or fallopian tube
      GA18.6 Other or unspecified ovarian cysts
      GA18.7 Acquired atrophy of ovary or fallopian tube
      GA18.Y Other specified acquired abnormalities of ovary
      GA18.Z Acquired abnormalities of ovary, unspecified
    GA19 Acquired abnormalities of broad ligament
      GA19.0 Haematoma of broad ligament
      GA19.Y Other specified acquired abnormalities of broad ligament
      GA19.Z Acquired abnormalities of broad ligament, unspecified
    GA1Y Other specified noninflammatory disorders of female genital tract
    GA1Z Noninflammatory disorders of female genital tract, unspecified
  Abnormal uterine or vaginal bleeding
    GA20 Menstrual cycle bleeding disorders
      GA20.0 Amenorrhoea
        GA20.00 Primary amenorrhoea
        GA20.01 Secondary amenorrhoea
        GA20.02 Lactational amenorrhoea
        GA20.0Y Other specified amenorrhoea
        GA20.0Z Amenorrhoea, unspecified
      GA20.1 Abnormal frequency of uterine bleeding
        GA20.10 Frequent menstrual bleeding
        GA20.11 Infrequent menstrual bleeding
        GA20.1Z Abnormal frequency of uterine bleeding, unspecified
      GA20.2 Ovulation bleeding
        GA20.20 Intermenstrual bleeding
        GA20.2Y Other specified ovulation bleeding
        GA20.2Z Ovulation bleeding, unspecified
      GA20.3 Abnormal regularity of uterine bleeding
      GA20.4 Abnormal duration of uterine bleeding
      GA20.5 Abnormal volume of uterine bleeding
        GA20.50 Heavy menstrual bleeding
        GA20.51 Light menstrual bleeding
        GA20.5Z Abnormal volume of uterine bleeding, unspecified
      GA20.Y Other specified menstrual cycle bleeding disorders
      GA20.Z Menstrual cycle bleeding disorders, unspecified
    GA21 Nonmenstrual bleeding disorders
      GA21.0 Postcoital or contact bleeding
      GA21.Y Other specified nonmenstrual bleeding disorders
      GA21.Z Nonmenstrual bleeding disorders, unspecified
    GA22 Excessive menstruation with irregular cycle
    GA23 Anovulatory bleeding
    GA2Y Other specified abnormal uterine or vaginal bleeding
    GA2Z Abnormal uterine or vaginal bleeding, unspecified
  GA30 Menopausal or perimenopausal disorders
    GA30.0 Menopause
      GA30.00 Menopausal or female climacteric states
      GA30.01 Menopausal transition
      GA30.02 Excessive bleeding in the premenopausal period
      GA30.0Y Other specified menopause
      GA30.0Z Menopause, unspecified
    GA30.1 Postmenopausal uterine bleeding
    GA30.2 Postmenopausal atrophic vaginitis
    GA30.3 States associated with artificial menopause
    GA30.4 Menopausal hot flush
    GA30.5 Menopausal osteoporosis
    GA30.6 Premature ovarian failure
    GA30.Y Other specified menopausal or perimenopausal disorders
    GA30.Z Menopausal or perimenopausal disorders, unspecified
  GA31 Female infertility
    GA31.0 Primary female infertility
      GA31.00 Primary female infertility of uterine origin
      GA31.01 Primary female infertility of tubal origin
      GA31.0Y Primary female infertility of other specified origin
      GA31.0Z Primary female infertility of unspecified origin
    GA31.1 Secondary female infertility
      GA31.10 Secondary female infertility of uterine origin
      GA31.11 Secondary female infertility of tubal origin
      GA31.1Y Secondary female infertility of other specified origin
      GA31.1Z Secondary female infertility of unspecified origin
    GA31.Z Female infertility without specification whether primary or secondary
  GA32 Complications associated with medically assisted reproduction
    GA32.0 Ovarian hyperstimulation syndrome
    GA32.1 Bleeding after egg retrieval
    GA32.2 Infection associated with medically assisted reproduction
    GA32.3 Complications of attempted embryo transfer or medically assisted insemination
    GA32.Y Other specified complications associated with medically assisted reproduction
    GA32.Z Complications associated with medically assisted reproduction, unspecified
  GA33 Recurrent pregnancy loss
  GA34 Female pelvic pain associated with genital organs or menstrual cycle
    GA34.0 Pain related to vulva, vagina or pelvic floor
      GA34.00 Vulval pain
      GA34.01 Perineal pain
      GA34.02 Vulvodynia
      GA34.0Y Other specified pain related to vulva, vagina or pelvic floor
      GA34.0Z Pain related to vulva, vagina or pelvic floor, unspecified
    GA34.1 Vaginal laxity
    GA34.2 Female pelvic pain
      GA34.20 Cyclic pelvic pain
      GA34.21 Noncyclic pelvic pain
      GA34.2Z Female pelvic pain, unspecified
    GA34.3 Dysmenorrhoea
    GA34.4 Premenstrual disturbances
      GA34.40 Premenstrual tension syndrome
      GA34.41 Premenstrual dysphoric disorder
      GA34.4Y Other specified premenstrual disturbances
      GA34.4Z Premenstrual disturbances, unspecified
    GA34.5 Ovarian remnant syndrome
    GA34.6 Female genital pain
    GA34.Y Other specified female pelvic pain associated with genital organs or menstrual cycle
    GA34.Z Female pelvic pain associated with genital organs or menstrual cycle, unspecified
  Dermatoses of female genitalia
    GA40 Inflammatory dermatoses of the vulva
    GA41 Ulcerative or erosive disorders of the vulva
      GA41.0 Vulval aphthosis
      GA41.Y Other specified ulcerative or erosive disorders of the vulva
    GA42 Sensory disturbance of the vulva
      GA42.0 Vulval pruritus
    GA4Y Other specified dermatoses of female genitalia
  GA6Y Other specified diseases of the female genital system
  GA6Z Diseases of the female genital system, unspecified
Diseases of the male genital system
  Dermatoses of male genitalia
    GA80 Ulcerative disorders of the penis or scrotum
      GA80.0 Aphthosis of penis or scrotum
      GA80.1 Ulcer of penis of uncertain nature
      GA80.Y Other specified ulcerative disorders of penis or scrotum
    GA81 Miscellaneous dermatoses of male genitalia
      GA81.0 Penoscrotal pruritus
      GA81.Y Other specified dermatoses of male genitalia
  Diseases of prostate
    GA90 Hyperplasia of prostate
    GA91 Inflammatory or other diseases of prostate
      GA91.0 Chronic prostatitis
      GA91.1 Abscess of prostate
      GA91.2 Prostatocystitis
      GA91.3 Calculus of prostate
      GA91.4 Haemorrhage of the prostate
      GA91.5 Atrophy of prostate
      GA91.6 Low grade intraepithelial lesion of prostate
      GA91.Y Other specified inflammatory or other diseases of prostate
      GA91.Z Inflammatory or other diseases of prostate, unspecified
  GB00 Hydrocele or spermatocele
    GB00.0 Encysted hydrocele
    GB00.1 Infected hydrocele
    GB00.2 Spermatocele
    GB00.Y Other specified hydrocele or spermatocele
    GB00.Z Hydrocele or spermatocele, unspecified
  GB01 Torsion of testis, epididymis or appendices
    GB01.0 Torsion of testis
    GB01.1 Torsion of epididymis
    GB01.2 Torsion of hydatids
    GB01.Z Torsion of testis, epididymis or appendices, unspecified
  GB02 Orchitis or epididymitis
    GB02.0 Orchitis, epididymitis or epididymo-orchitis with abscess
    GB02.1 Orchitis, epididymitis or epididymo-orchitis without abscess
    GB02.Z Orchitis or epididymitis, unspecified
  GB03 Atrophy of testis
  GB04 Male infertility
    GB04.0 Azoospermia
    GB04.Y Other specified male infertility
    GB04.Z Male infertility, unspecified
  GB05 Redundant prepuce, phimosis or paraphimosis
    GB05.0 Redundant prepuce
    GB05.1 Frenulum breve
    GB05.2 Phimosis
    GB05.3 Paraphimosis
    GB05.4 Adherent prepuce
    GB05.Z Redundant prepuce, phimosis or paraphimosis, unspecified
  GB06 Certain specified disorders of penis
    GB06.0 Balanitis or balanoposthitis
      GB06.01 Irritant balanoposthitis
      GB06.02 Balanoposthitis due to infection
      GB06.0Y Other specified forms of balanitis or balanoposthitis
      GB06.0Z Balanitis or balanoposthitis, unspecified
    GB06.1 Priapism
    GB06.2 Penile fibromatosis
    GB06.3 Mondor disease of the penis
    GB06.4 Chronic penile oedema
    GB06.5 Sclerosing lymphangitis of penis
    GB06.Y Other specified disorders of penis
    GB06.Z Disorders of penis, unspecified
  GB07 Inflammatory disorders of male genital organs
    GB07.0 Inflammatory disorders of seminal vesicle
    GB07.1 Inflammatory disorders of spermatic cord, tunica vaginalis or vas deferens
    GB07.2 Inflammatory disorders of scrotum
    GB07.Y Inflammatory disorders of other specified male genital organs
    GB07.Z Inflammatory disorders of unspecified male genital organs
  GB08 Vascular disorders of male genital organs
  GB0Y Other specified diseases of the male genital system
  GB0Z Diseases of the male genital system, unspecified
Disorders of breast
  GB20 Benign breast disease
    GB20.0 Fibrocystic change of breast
    GB20.1 Fibroadenosis of breast
    GB20.Y Other specified benign breast disease
    GB20.Z Benign breast disease, unspecified
  GB21 Inflammatory disorders of breast
    GB21.0 Breast abscess
    GB21.Y Other specified inflammatory disorders of breast
    GB21.Z Inflammatory disorders of breast, unspecified
  GB22 Hypertrophy of breast
  GB23 Certain specified disorders of breast
    GB23.0 Mammary duct ectasia
    GB23.1 Fissure or fistula of nipple
    GB23.2 Fat necrosis of breast
    GB23.3 Atrophy of breast
    GB23.4 Galactorrhoea not associated with childbirth
    GB23.5 Mastodynia
  GB2Y Other specified disorders of breast
Diseases of the urinary system
  Glomerular diseases
    GB40 Nephritic syndrome
    GB41 Nephrotic syndrome
    GB42 Persistent proteinuria or albuminuria
      GB42.0 Albuminuria, Grade A2
      GB42.1 Albuminuria, Grade A3
      GB42.Y Other specified persistent proteinuria or albuminuria
      GB42.Z Persistent proteinuria or albuminuria, unspecified
    GB4Y Other specified glomerular diseases
    GB4Z Glomerular diseases, unspecified
  Renal tubulo-interstitial diseases
    GB50 Acute tubulo-interstitial nephritis
    GB51 Acute pyelonephritis
    GB52 Acute tubular necrosis
    GB53 Acute renal papillary necrosis
    GB54 Tubulo-interstitial nephritis, not specified as acute or chronic
    GB55 Chronic tubulo-interstitial nephritis
      GB55.0 Balkan nephropathy
      GB55.1 Nephropathy induced by heavy metals
      GB55.2 Chronic urate nephropathy
      GB55.Y Other specified chronic tubulo-interstitial nephritis
      GB55.Z Chronic tubulo-interstitial nephritis, unspecified
    GB56 Obstructive or reflux nephropathy
      GB56.0 Hydronephrosis with ureteropelvic junction obstruction
      GB56.1 Hydronephrosis with ureteral obstruction
      GB56.2 Hydronephrosis with ureteral orifice obstruction
      GB56.3 Hydronephrosis due to bladder obstruction
      GB56.4 Other or unspecified hydronephrosis
      GB56.5 Hydronephrosis and reflux nephropathy with vesicoureteral or vesico-uretero-renal reflux
      GB56.Y Other specified obstructive or reflux nephropathy
      GB56.Z Obstructive or reflux nephropathy, unspecified
    GB57 Nephrocalcinosis
    GB58 Pyonephrosis
    GB59 Renal or perinephric abscess
    GB5Y Other specified renal tubulo-interstitial diseases
    GB5Z Renal tubulo-interstitial diseases, unspecified
  Kidney failure
    GB60 Acute kidney failure
      GB60.0 Acute kidney failure, stage 1
      GB60.1 Acute kidney failure, stage 2
      GB60.2 Acute kidney failure, stage 3
      GB60.Y Other specified acute kidney failure
      GB60.Z Acute kidney failure, stage unspecified
    GB61 Chronic kidney disease
      GB61.0 Chronic kidney disease, stage 1
      GB61.1 Chronic kidney disease, stage 2
      GB61.2 Chronic kidney disease, stage 3a
      GB61.3 Chronic kidney disease, stage 3b
      GB61.4 Chronic kidney disease, stage 4
      GB61.5 Chronic kidney disease, stage 5
      GB61.Z Chronic kidney disease, stage unspecified
    GB6Z Kidney failure, unspecified
  Urolithiasis
    GB70 Calculus of upper urinary tract
      GB70.0 Calculus of kidney
        GB70.00 Staghorn calculus
        GB70.0Y Other specified calculus of kidney
        GB70.0Z Calculus of kidney, unspecified
      GB70.1 Calculus of ureter
      GB70.Z Calculus of upper urinary tract, unspecified
    GB71 Calculus of lower urinary tract
      GB71.0 Calculus in bladder
      GB71.1 Calculus in urethra
